Organism: Rattus norvegicus
Source: CORUM 5.0

Subunits:
Adora1
P2ry1

Complex: Adora1-P2ry1 complex